Text mining of the figure suggests these Homo sapiens genes: MT-ND6, C1QBP, OAT, MDM2, PAH, METTL4, COPD

Caption: Conclusion of proteinomics, mtDNA, and mt‐RNA in lung diseases. A, Proteinomics of lung cancer (LC), pulmonary artery hypertension (PAH), and chronic obstructive pulmonary diseases (COPD) patients or cell models by liquid chromatography–tandem mass spectrometry (LC‐MS/MS) found many specific proteins related to mitochondrial function. In lung cancer, complement C1q‐binding protein (C1QBP), ornithine aminotransferase (OAT), and ATPase family AAA domain‐containing protein 3B (AAA‐TOB3) were upregulated and correlated to clinical outcomes. In PAH or COPD, proteins of different expression with the healthy could be clustered into mitochondrial pathway including oxygen consumption, oxidative stress, metabolic reprograming, and mitochondrial dynamics. B, The studies on mtDNA in LC found that mouse double minute 2 proto‐oncogene could promote cancer cell migration and invasion through its regulation of mtDNA transcription. Posttranscriptional modification of mtDNA such as 6 mA methylation could repress DNA binding and bending by methyltransferase like 4 (METTL4), which is a lack of studies in lung diseases. C, A few studies on mt‐tRNA in LC, idiopathic pulmonary fibrosis (IPF), and sarcoidosis found 5,12, and 17 tRNA mutations, respectively. Noncoding RNAs in mitochondria are also important, but no studies were conducted in lung diseases. The dotted box represented the lack of studies in lung diseases
Paper: Potential biomarkers and targets of mitochondrial dynamics. Liyang Li, et al. Clin Transl Med. 2021 Aug;11(8):e529. PMC8351522, F4
Pathway figure: Biomarkers and targets of mitochondrial dynamics
